YNCO0012C (SGD:S000006705)
Organism: Saccharomyces cerevisiae S288C
Type: Gene Ontology causal activity model

Annotated activities:
- YNCO0012C acts in translational elongation [curator inference: PMID 9023104]
- YNCO0012C has triplet codon-amino acid adaptor activity [match to sequence model: PMID 9023104]
Other statements:
- YNCO0012C (located in cytosol) [curator inference: PMID 9023104]